Pathway: lipopolysaccharide biosynthesis
Organism: Klebsiella variicola (strain 342) (Klebsiella pneumoniae)

Class: Bacterial outer membrane biogenesis

Member: Bifunctional polymyxin resistance protein ArnA, gene arnA (KPK_0268), UniProt B5XTK9, EC 2.1.2.13, 1.1.1.305
  UDP-alpha-D-glucuronate + NAD(+) = UDP-beta-L-threo-pentopyranos-4-ulose + CO2 + NADH [RHEA:24702]
  UDP-4-amino-4-deoxy-beta-L-arabinose + (6R)-10-formyltetrahydrofolate = UDP-4-deoxy-4-formamido-beta-L-arabinose + (6S)-5,6,7,8-tetrahydrofolate + H(+) [RHEA:24706]
  Function: Bifunctional enzyme that catalyzes the oxidative decarboxylation of UDP-glucuronic acid (UDP-GlcUA) to UDP-4-keto-arabinose (UDP-Ara4O) and the addition of a formyl group to UDP-4-amino-4-deoxy-L-arabinose (UDP-L-Ara4N) to form UDP-L-4-formamido-arabinose (UDP-L-Ara4FN). The modified arabinose is attached to lipid A and is required for resistance to polymyxin and cationic antimicrobial peptides.
  Evidence for the pathway: by sequence model
Member: UDP-4-amino-4-deoxy-L-arabinose--oxoglutarate aminotransferase, gene arnB (KPK_0266), UniProt B5XTK7, EC 2.6.1.87
  UDP-4-amino-4-deoxy-beta-L-arabinose + 2-oxoglutarate = UDP-beta-L-threo-pentopyranos-4-ulose + L-glutamate [RHEA:24710]
  Cofactors: pyridoxal 5'-phosphate
  Function: Catalyzes the conversion of UDP-4-keto-arabinose (UDP-Ara4O) to UDP-4-amino-4-deoxy-L-arabinose (UDP-L-Ara4N). The modified arabinose is attached to lipid A and is required for resistance to polymyxin and cationic antimicrobial peptides.
  Evidence for the pathway: by sequence model
Member: Undecaprenyl-phosphate 4-deoxy-4-formamido-L-arabinose transferase, gene arnC (KPK_0267), UniProt B5XTK8, EC 2.4.2.53
  UDP-4-deoxy-4-formamido-beta-L-arabinose + di-trans,octa-cis-undecaprenyl phosphate = 4-deoxy-4-formamido-alpha-L-arabinopyranosyl di-trans,octa-cis-undecaprenyl phosphate + UDP [RHEA:27722]
  Location: Cell inner membrane; Multi-pass membrane protein
  Evidence for the pathway: by sequence model
Member: Probable 4-deoxy-4-formamido-L-arabinose-phosphoundecaprenol deformylase ArnD, gene arnD (KPK_0269), UniProt B5XTL0, EC 3.5.1.n3
  4-deoxy-4-formamido-alpha-L-arabinopyranosyl di-trans,octa-cis-undecaprenyl phosphate + H2O = 4-amino-4-deoxy-alpha-L-arabinopyranosyl di-trans,octa-cis-undecaprenyl phosphate + formate [RHEA:27734]
  Evidence for the pathway: by sequence model
Member: Probable 4-amino-4-deoxy-L-arabinose-phosphoundecaprenol flippase subunit ArnE, gene arnE (KPK_0271), UniProt B5XTL2
  Location: Cell inner membrane; Multi-pass membrane protein
  Function: Translocates 4-amino-4-deoxy-L-arabinose-phosphoundecaprenol (alpha-L-Ara4N-phosphoundecaprenol) from the cytoplasmic to the periplasmic side of the inner membrane.
  Evidence for the pathway: by sequence model
Member: Probable 4-amino-4-deoxy-L-arabinose-phosphoundecaprenol flippase subunit ArnF, gene arnF (KPK_0273), UniProt B5XTL3
  Location: Cell inner membrane; Multi-pass membrane protein
  Function: Translocates 4-amino-4-deoxy-L-arabinose-phosphoundecaprenol (alpha-L-Ara4N-phosphoundecaprenol) from the cytoplasmic to the periplasmic side of the inner membrane.
  Evidence for the pathway: by sequence model
Member: 2-dehydro-3-deoxyphosphooctonate aldolase, gene kdsA (KPK_2073), UniProt B5XW55, EC 2.5.1.55
  D-arabinose 5-phosphate + phosphoenolpyruvate + H2O = 3-deoxy-alpha-D-manno-2-octulosonate-8-phosphate + phosphate [RHEA:14053]
  Location: Cytoplasm
  Evidence for the pathway: by sequence model
Member: 3-deoxy-manno-octulosonate cytidylyltransferase, gene kdsB (KPK_3614), UniProt B5XY79, EC 2.7.7.38
  3-deoxy-alpha-D-manno-oct-2-ulosonate + CTP = CMP-3-deoxy-beta-D-manno-octulosonate + diphosphate [RHEA:23448]
  Location: Cytoplasm
  Function: Activates KDO (a required 8-carbon sugar) for incorporation into bacterial lipopolysaccharide in Gram-negative bacteria.
  Evidence for the pathway: by sequence model
